MNXR204229: reaction in the MetaNetX namespace

Reaction: 7-Aminonitrazepam (MNXM118526) [side 1] = 7-Aminonitrazepam (MNXM118526) [side 2]
Mass and charge balanced. Transport between compartments.

The same reaction in each source database:
- VMH ANZPtex: 7-Amino Nitrozepam [extracellular] => 7-Amino Nitrozepam [periplasm]
- VMH tANZP: 7-Amino Nitrozepam [extracellular] => 7-Amino Nitrozepam [cytosol]
- VMH tANZPpp: 7-Amino Nitrozepam [periplasm] => 7-Amino Nitrozepam [cytosol]
